Organism: Homo sapiens
Source: DisGeNet, disease

Members (16):
BMAL1, CLOCK, CRY1, CRY2, DRD4, GPR50, HTR2A, HTR2C, NPAS2, NPY, NR1D1, OPN4, PDE4A, PER3, RORA, SLC6A4

Category: Seasonal Affective Disorder